Pathway figure: Gold complex auranofin: new perspectives for cancer therapy
Paper: The gold complex auranofin: new perspectives for cancer therapy. Farah H. Abdalbari, et al. Discov Oncol. 2021 Dec;12:42. PMC8777575, F2
Candidate Homo sapiens genes, from OCR of the figure and alias matching: ABCG2, EIF2A, BAX, BCL2, MCL1, FOXO3, MTOR
Candidate Mus musculus genes, from OCR of the figure and alias matching: Abcg2, Eif2a, Bax, Bcl2, Mcl1, Foxo3, Mtor, Hif1a, oh

Caption: Auranofin (AUR) inhibits the anti-oxidant enzymes thioredoxin reductase 1 (TrxR1) and 2 (TrxR2) resulting in an increase in the level of intracellular reactive oxygen species (ROS), mitochondrial permeability, and DNA damage. A AUR inhibits glycolysis resulting in reduced ATP levels and inhibition of the function of drug transporter, ABCG2, preventing development of drug resistance. B AUR-mediated ROS production causes ER stress and PERK activation, leading to cell death. C AUR inhibits the function of deubiquitinases enzymes (DUBs) in protein homeostasis and induction of tumor growth. D Increased ROS induced by AUR causes decreased membrane potential in the mitochondrial membrane, resulting in a decrease in anti-apoptotic proteins, caspase-dependent cell death, and translocation of apoptosis-inducing factor (AIF) into the nucleus to trigger caspase-independent cell death. E AUR inhibits the IKK-β signaling pathway, which normally induces FOXO3 tumor suppressor degradation. The inhibition of IKK-β by AUR allows the nuclear translocation of FOXO3, activating proapoptotic proteins, resulting in cell death. F AUR inhibits the PI3K/AKT/mTOR pathway, resulting in the inhibition of pro-angiogenic factors like HIF-1α, preventing tumorigenesis. G AUR activates ASK1 leading to p38-mediated cell death. H AUR promotes the conversion of H2O2 to ˑOH via the Fenton reaction, resulting in the induction of cell death
